guanine and guanosine salvage I

Organisms with evidence: Escherichia coli K-12 substr. MG1655, Homo sapiens Inferred from experiment [Xu97a, Lewis79], Mycoplasma pneumoniae M129
Source: MetaCyc

Identifier: PWY-6620
Pathway class: Guanine and Guanosine Salvage
Part of: superpathway of guanine and guanosine salvage; superpathway of purine nucleotide salvage
Expected taxonomic range: Opisthokonta; Archaea; Bacteria
References: PMID 4931185, 114517, 6305942, 9132023

Summary:
Guanosine nucleotides can be synthesized de novo. In that route GMP (GMP) is synthesized via IMP (IMP) and XMP (XMP), which is converted to GMP by the action of GMP synthetase, an enzyme that can use either glutamine or ammonia as substrate (see superpathway of guanosine nucleotides de novo biosynthesis II). Note that the free base guanine or the ribonucleoside guanosine are not produced via the de novo pathway.

Many organisms can also recycle guanosine nucleotides by a combination of degradation and salvage pathways. The degradation pathway is responsible for the degradation of the nucleotides to the nucleoside guanosine and the base guanine, which can be further degraded via xanthine and urate, and eventually catabolized to basic building blocks (see superpathway of guanosine nucleotides degradation (plants)).

However, both guanosine and guanine can be salvaged by certain enzymes, and be converted back to nucleotide form.

The enzyme purine phosphorylase (DeoD) (EC 2.4.2.1) cleaves guanosine to guanine and α-D-ribose-1-phosphate, while a second enzyme, such as xanthine-guanine phosphoribosyltransferase, can utilize 5-phospho-α-D-ribose 1-diphosphate to convert the free base to the mononucleotide GMP.

Other routes from guanosine to GMP are described in guanine and guanosine salvage II and guanine and guanosine salvage III.

Either of these routes enables the organism to salvage the degradation products of guanosine nucleotides, and recycle them back to nucleotide form.

Reaction steps:
1. guanosine + phosphate <=> guanine + α-D-ribose-1-phosphate (EC 2.4.2.15, 2.4.2.1; RXN0-5199)
   enzyme: guanosine phosphorylase [Thermococcus kodakarensis], encoded by TK1482
   enzyme: guanosine phosphorylase [Escherichia coli], encoded by ppnP (b0391), xapA (b2407), deoD (b4384); located in cytosol
   enzyme: guanosine phosphorylase [Homo sapiens], encoded by PNP (P00491)
2. guanine + 5-phospho-α-D-ribose 1-diphosphate => GMP + diphosphate (EC 2.4.2.8; GUANPRIBOSYLTRAN-RXN)
   enzyme: guanine phosphoribosyltransferase [Homo sapiens], encoded by HPRT1 (P00492); cofactors: Mg2+
   enzyme: guanine phosphoribosyltransferase [Arabidopsis thaliana], encoded by HGPT (Q8L8L7)
   enzyme: guanine phosphoribosyltransferase [Escherichia coli], encoded by gpt (b0238); cofactors: Mg2+; inhibited by GMP (competitive), ppGpp (competitive), thioguanine; located in inner membrane (sensu Gram-negative Bacteria), cytosol
   enzyme: guanine phosphoribosyltransferase, gene not recorded
   enzyme: guanine phosphoribosyltransferase [Escherichia coli], encoded by hpt (b0125); cofactors: Mg2+; located in cytosol
   enzyme: guanine phosphoribosyltransferase [Saccharomyces cerevisiae], encoded by HPT1 (YDR399W); cofactors: Mg2+
   enzyme: guanine phosphoribosyltransferase [Trypanosoma brucei], encoded by HGPRT (Q07010)

Genes (11): TK1482, ppnP, xapA, PNP, deoD, HPRT1, HGPT, gpt, hpt, HPT1, HGPRT
